Curated chemical-gene interactions, Comparative Toxicogenomics Database
Organism: Homo sapiens

The compound results in increased expression of mRNA:
- ATF3, HMOX1, MT1M, MT2A (PMID 32661532)

The compound results in decreased activity of protein:
- ABCB11 (PMID 24014644)
- KCNH1 (PMID 14985237)
- KCNH2 (PMID 10422790)

The compound binds to protein:
- KCNH1 (PMID 18471075)
- KCNH2 (PMID 15272206)

The compound affects the localization of protein mutant form:
- KCNH2 (PMID 10531299)

The compound binds to gene polymorphism:
- KCNH2 (PMID 18701618)

The compound binds to protein alternative form:
- MAPT (PMID 20110603)

Interactions in context:
- the compound inhibits the reaction [ABCB11 protein results in increased transport of Taurocholic Acid] (PMID 24014644)
- Arachidonic Acid inhibits the reaction [CYP2J2 protein results in decreased methylation of the compound] (PMID 12386130)
- CYP2J2 polymorphism affects the metabolism of the compound (PMID 39643151)
- CYP2J2 protein results in decreased methylation of the compound (PMID 12386130, 15861034)
- CYP2J2 protein results in increased metabolism of the compound (PMID 17162467)
- ebastine inhibits the reaction [CYP2J2 protein results in decreased methylation of the compound] (PMID 12386130)
- CYP3A4 protein results in increased degradation of the compound (PMID 15684493)
- the compound inhibits the reaction [Histamine results in decreased activity of [KCNQ2 protein co-treated with KCNQ3 protein co-treated with HRH1 protein]] (PMID 12147327)
- the compound inhibits the reaction [IL1B protein results in increased expression of ICAM1 protein] (PMID 17517105)
- the compound inhibits the reaction [IGF1 protein results in increased activity of KCNH1 protein] (PMID 17520698)
- the compound inhibits the reaction [IL1B protein results in increased expression of VCAM1 protein] (PMID 17517105)
- the compound binds to and results in decreased activity of KCNH1 protein (PMID 18497958)
- the compound binds to and results in decreased activity of KCNH2 protein (PMID 10376921, 11705456, 12388285)
- the compound inhibits the reaction [Arsenic Trioxide results in increased degradation of KCNH2 protein] (PMID 28521025)
- the compound inhibits the reaction [Digoxin results in decreased activity of KCNH2 protein] (PMID 19139152)
- the compound inhibits the reaction [Digoxin results in decreased metabolism of KCNH2 protein modified form] (PMID 19139152)
- the compound inhibits the reaction [KCNH2 protein results in increased transport of Thallium] (PMID 19583963, 21158687)
- dofetilide analog inhibits the reaction [the compound binds to KCNH2 protein] (PMID 24200993)
- Hydrogen Peroxide inhibits the reaction [the compound results in decreased activity of KCNH2 protein mutant form] (PMID 10828461)
- Potassium promotes the reaction [the compound binds to KCNH2 protein] (PMID 24200993)
- MTF1 protein affects the reaction [the compound results in increased expression of MT1M mRNA] (PMID 32661532)

Effects on cell and tissue processes:
- the compound results in increased apoptotic process, in Melanocytes, Cell Line, Tumor (PMID 16569656)
- the compound promotes the reaction [Clotrimazole results in decreased cell cycle], in Breast, Cell Line, Tumor (PMID 14985237)
- [the compound co-treated with Clotrimazole] results in decreased cell population proliferation, in Breast, Cell Line, Tumor (PMID 14985237)
- the compound results in decreased cell population proliferation, in Breast, Cell Line, Tumor (PMID 14985237, 18497958)
- the compound affects cellular zinc ion homeostasis, in MCF-7 Cells (PMID 32661532)
- the compound inhibits the reaction [Allergens results in increased histamine secretion mediated by immunoglobulin], in Basophils (PMID 1283658)
- the compound results in increased neutral lipid metabolic process, in Hep G2 Cells (PMID 24189122)
- the compound results in increased phospholipid metabolic process, in Hep G2 Cells (PMID 24189122)
- the compound affects regulation of cytosolic calcium ion concentration, in Myocytes, Cardiac, Stem Cells (PMID 28717111)
- the compound results in decreased xenobiotic metabolic process, in Myocytes, Cardiac, Cell Line (PMID 24021950)
- [the compound results in decreased xenobiotic metabolic process] which results in decreased hydroxylation of Terfenadine, in Myocytes, Cardiac, Cell Line (PMID 24021950)

Compound: Astemizole (MeSH D016589)
